Nxph2 (MGI:MGI:107491)
Organism: Mus musculus
Type: Gene Ontology causal activity model

Annotated activities:
- Nxph2 has signaling receptor binding [author statement supported by traceable reference: PMID 9856994]